Reaction: (5Z,8Z,11Z,14Z)-eicosatetraenoate + 2 O2 = Prostaglandin G2 cytosol
Not balanced or not checked.
Compounds:
- (5Z,8Z,11Z,14Z)-eicosatetraenoate (MNXM1107770; chebi:32395), C20H31O2, charge -1, SMILES CCCCC/C=C\C/C=C\C/C=C\C/C=C\CCCC(=O)[O-]
- O2 (MNXM735438; chebi:15379), O2, charge 0, SMILES O=O
- Prostaglandin G2 cytosol (MNXM148476; biggM:prostgg2)

The same reaction in each source database:
- BiGG: Prostaglandin G2 cytosol = H+ + 2 O2 O2 + Arachidonic acid

Names: PGS COX

Source identifiers: BiGG PGS_COX
MetaNetX MNXR102606
